Gene cluster studied by experiment.
Organism: Bacillus sp. N16-5
Genome: KU644713.1, 1-16598
Loci: manD- manR- manE- manH- manK- manC- manI- manJ- manB- manG- manF- manA+
Evidence: RT-qPCR,  gene deletion mutant and growth assay
PMID: 29360976

Genes in order:

AML27054.1, 1-1020 (-): CAZyme, GH130
AML27055.1, 1300-2304 (-): transcription factor, LacI,DBD-SUPERFAMILY + 0036955
AML27056.1, 2366-3541 (-): CAZyme, GH130
AML27057.1, 3777-5084 (-): signal transduction protein, SBP_bac_1
AML27058.1, 5855-7060 (-)
alpha-galactosidase, 8027-9196 (-): CAZyme, GH27
AML27060.1, 9550-10353 (-): transporter, TC 3.A.1.1.27
AML27061.1, 10356-11297 (-): transporter, TC 3.A.1.1.34
endo-beta-1%2C4-mannanase, 11364-12308 (-)
AML27063.1, 12330-13544 (-)
AML27064.1, 13792-14748 (-): CAZyme, CE7
endo-1%2C4-beta-mannosidase, 15117-16598 (+)

Name of this entry: mannan degradation locus of Bacillus sp. N16-5 (PUL0293).